Organism: Homo sapiens
Source: HPMR, subclass

Members (5):
1. TNFRSF11A, TNFRSF11B, TNFRSF21, TNFRSF6B, TNFRSF8

Category: TNR8 (TNF/NGF)